gallate degradation II (MetaCyc pathway)

5 reactions in ModelSEED biochemistry, ordered through shared intermediates.

1. 4-Carboxy-4-hydroxy-2-oxoadipate <=> Pyruvate + Oxaloacetate
  4-carboxy-4-hydroxy-2-oxoadipate oxaloacetate-lyase (pyruvate-forming), rxn00255; EC 4.1.3.17; dG'0 3.2 +/- 0.7 kcal/mol (eQuilibrator)
2. O2 + Gallate => H2O + H+ + 2-Pyrone-4,6-dicarboxylate
  Gallate:oxygen 3,4-oxidoreductase (decyclizing), rxn02532; EC 1.13.11.3
3. H2O + 2-Pyrone-4,6-dicarboxylate => H+ + 4-Oxalomesaconate
  2-pyrone-4,6-dicarboxylate hydrolase, rxn23791; EC 3.1.1.57
4. 4-Oxalomesaconate <=> 4-Carboxy-2-hydroxy-cis,cis-muconate
  4-oxalomesaconate keto-enol-isomerase, rxn16552; EC 5.3.2.8, 5.3.3.16; dG'0 3.9 +/- 0.2 kcal/mol (eQuilibrator)
5. 4-Carboxy-4-hydroxy-2-oxoadipate <=> H2O + 4-Carboxy-2-hydroxy-cis,cis-muconate
  R04399, rxn03050; EC 4.2.1.-, 4.2.1.83; dG'0 5.4 +/- 0.5 kcal/mol (eQuilibrator)

Classes: Gallate Degradation; Aromatic Compound Degradation; Degradation/Utilization/Assimilation